Reaction: Periplasmic lipopolysaccharide group O:28ab with a short O antigen polysaccharide [side 1] = Periplasmic lipopolysaccharide group O:28ab with a short O antigen polysaccharide [side 2]
Mass and charge balanced. Transport between compartments.
Compounds:
- Periplasmic lipopolysaccharide group O:28ab with a short O antigen polysaccharide (MNXM1092100; biggM:LPS28ab_ST)

The same reaction in each source database:
- BiGG: Periplasmic lipopolysaccharide group O:28ab with a short O antigen polysaccharide [model boundary] = Periplasmic lipopolysaccharide group O:28ab with a short O antigen polysaccharide [extracellular]
- BiGG: Periplasmic lipopolysaccharide group O:28ab with a short O antigen polysaccharide [extracellular] = Periplasmic lipopolysaccharide group O:28ab with a short O antigen polysaccharide [periplasm]

Names: Lipopolysaccharide with a short O-antigenconsisting of 15 repeat unitsgroup O:28ab export; Lipopolysaccharide with a short O-antigen consisting of 15 repeat units group O:28ab lpt translocase via ATP binding cassette

Source identifiers: BiGG EX_LPS28ab_ST_e, BiGG LPS28abTST
MetaNetX MNXR156486
